# 3-oxooctanoyl-CoA
Type: small molecule
Organism: Homo sapiens
Identifier: CHEBI:28264

Targets:
1. 3-oxooctanoyl-CoA (small molecule) up-regulates the quantity of hexanoyl-CoA(4-) (small molecule) as its precursor. PMID 29551309